Pathway figure: NEW EMBO MEMBERS’ REVIEW
Paper: NEW EMBO MEMBERS’ REVIEW. Crisanto Gutierrez. EMBO J. 2000 Mar 1;19(5):792-799. PMC305619

Caption: Fig. 3. Model proposed for the interference of geminivirus proteins with the retinoblastoma-related (RBR) pathway. The G1–S transition in plants is controlled, most probably, by a pathway dependent on the retinoblastoma-related (RBR) protein which associates with the E2F–DP heterodimeric transcription factor(s). In cycling cells, phosphorylation of RBR by a CDK–cyclin complex () is thought to release active E2F–DP complexes required to activate G1–S transition and S-phase progression. S-phase-specific gene expression also occurs through other mechanisms. Geminivirus RBR-binding proteins (RepA and Rep) would bypass this control by sequestering RBR from the ternary RBR–E2F–DP complex.
